TOX4 (TOX high mobility group box family member 4)
Homo sapiens, CollecTRI2

Regulator class: DNA-binding transcription factor
Content: signed links from curated resources and from text mining of abstracts (ExTRI2); counts in brackets are statements of an increase or a decrease

Activated targets (2):
- CDK1 (cyclin dependent kinase 1): ExTRI2; PMID 37286708
- NTSR1 (neurotensin receptor 1): ExTRI2; PMID 37726723
